# Cytochrome P450 3A5 (CYP3A5, UniProt P20815)

Organism: Homo sapiens
Cofactors: Heme
EC: 1.14.14.1

## Reactions catalysed
Etoposide + Oxygen + NADH => Etoposide catechol + Water + Formaldehyde + NAD

## Function
Cytochromes P450 are a group of heme-thiolate monooxygenases. In liver microsomes, this enzyme is involved in an NADPH-dependent electron transport pathway. It oxidizes a variety of structurally unrelated compounds, including steroids, fatty acids, and xenobiotics.